Solute carrier family 26
Organism: Homo sapiens
Source: HGNC, mainclass

Members (11):
SLC26A1, SLC26A10P, SLC26A11, SLC26A2, SLC26A3, SLC26A4, SLC26A5, SLC26A6, SLC26A7, SLC26A8, SLC26A9